Sodium-dependent glucose transporter 1 (gene NAGLT1, UniProt Q5TF39, HMDBP09060, locus 6q22)

Organism: Homo sapiens
Location: Multi-pass membrane protein; Apical cell membrane
General function: Involved in transmembrane transport
Specific function: May function as a sodium-dependent glucose transporter (By similarity).
Domains: MFS_1 (PF07690)

Associated metabolites:
Sodium

Gene Ontology:
Biological process: sodium ion transport; carbohydrate transport
Cellular component: apical plasma membrane; integral to membrane
Molecular function: symporter activity
Process: transmembrane transport; transport; establishment of localization

References:
PMID 14574404, PMID 14702039, PMID 15489334, PMID 11572484